Correlation analysis of differential microbiota, metabolites, proteins and FST
Association of escitalopram-induced shifts in gut microbiota and sphingolipid metabolism with depression-like behavior in wistar-kyoto rats. Jiajia Duan, et al. Transl Psychiatry. 2025;15(NA). PMC11833111, F5

A Co-occurrence network analysis. Purple nodes represent microbiota, yellow nodes represent metabolites, blue nodes represent FST and green nodes represent proteins; the size of the nodes indicates the degree, or the number of connections. Lines between nodes represent Spearman negative (gray) or positive (red) correlations. B Map of key components in glycerophospholipid and sphingolipid metabolism pathways. Red indicates high expression in the ESC group, while blue indicates low expression in the ESC group

Text mining of the figure suggests these Homo sapiens genes: FST, PNPLA7, LPCAT1, ENPP2, ENPP5
